Pathway figure: Lotus alkaloids exert neuroprotection by regulating oxidation and mitochondrial function
Paper: Neuroprotective Potential of Major Alkaloids from Nelumbo nucifera (Lotus): Mechanisms and Therapeutic Implications. Douyang Zhao, et al. Int J Mol Sci. 2025 Sep;26(17). PMC12428744, F4
Candidate Homo sapiens genes, from OCR of the figure and alias matching: SIRT1, KEAP1, CAT

Caption: Lotus alkaloids exert neuroprotection by regulating oxidation and mitochondrial function. Nuciferine, neferine, and liensinine exert antioxidant effects by activating the AMP-activated protein kinase/Sirtuin 1 (AMPK/SIRT1) signaling pathway, which promotes the removal of Keap1/p62 and further nuclear translocation of nuclear factor erythroid-related factor 2 (Nrf2), thereby activating mitochondrial biogenesis. Simultaneously, this activation enhances the transcriptional upregulation of antioxidant enzymes, including heme oxygenase-1 (HO-1), catalase (CAT), superoxide dismutase (SOD), and glutathione peroxidase (GSH-Px), ultimately leading to a reduction in intracellular reactive oxygen species (ROS) levels
